Reaction: NADH + H+ + 3-Bromobenzaldehyde <-> NAD+ + 3-Bromobenzyl alcohol (SABIO-RK)

Candida tenuis: aldehyde reductase (EC 1.1.1.21).
  3-Bromobenzaldehyde + H+ + NADH => 3-Bromobenzyl alcohol + NAD+; rate law Michaelis-Menten; recombinant; pH 7, 25 °C; concentration(unknown compound) 2e-08 M, concentration(NADH) 0.0002 M, kcat/Km(3-Bromobenzaldehyde) 3066 M^-1 s^-1, kcat 15.6 ± 4.1 s^-1, concentration(3-Bromobenzaldehyde) 0.00102 to 0.0255 M, Km(3-Bromobenzaldehyde) 0.0051 ± 0.0017 M
Candida tenuis: aldehyde reductase (EC 1.1.1.21), XYL1 (O74237). Source: Studies of the enzymic mechanism of Candida tenuis xylose reductase (AKR 2B5): X-ray structure and catalytic reaction profile for the H113A mutant (PMID 15109252).
  3-Bromobenzaldehyde + NADH + H+ => 3-Bromobenzyl alcohol + NAD+; concentration(Enzyme) 5e-07 to 1.15e-05 M, kcat/Km(3-Bromobenzaldehyde) 42 M^-1 s^-1, concentration(NADH) 0.00023 M, kcat 0.018 s^-1